2-Oxo-glutaric acid + L-Valine = L-Glutamic acid + 3-Methyl-2-oxo-butanoic acid ( Valine,Leucine and Isoleucine degradation )

Organism: Homo sapiens
Source: INOH (Pathway Commons 12) MI0032789

Steps:

1. Transference
Inputs: L-Valine + 2-Oxo-glutaric acid
Outputs: L-Glutamic acid + 3-Methyl-2-oxo-butanoic acid
Reversible.
Compartment: cell
Catalyst: BCAT1 | BCAT2

Genes (2): BCAT1, BCAT2